pyrimidine metabolism in Clostridium acetobutylicum ATCC 824
Subsystem of OptFlux repository model iCAC490, a genome-scale metabolic model of Clostridium acetobutylicum ATCC 824. It holds 5 reactions and 2 genes.

reaction | equation | compartment | EC | gene rule | PMID
R02484: deoxyuridine:orthophosphate 2-deoxy-D-ribosyltransferase | Orthophosphate + Deoxyuridine ⇌ 0.26 H+ + Uracil + 2-Deoxy-D-ribose 1-phosphate | cytoplasm | 2.4.2.1, 2.4.2.4, 2.4.2.23 | Unassigned | -
R03538: 2',3'-Cyclic UMP 3'-nucleotidohydrolase | H2O + 2',3'-Cyclic UMP ⇌ 0.92 H+ + 3'-UMP | cytoplasm | 3.1.4.16 | CAC0353 | -
R03929: 2',3'-Cyclic CMP 3'-nucleotidohydrolase | H2O + 2',3'-Cyclic CMP ⇌ 0.92 H+ + 3'-CMP | cytoplasm | 3.1.4.16 | CAC0353 | -
R02018: 2'-Deoxyuridine 5'-diphosphate:oxidized-thioredoxin | H2O + Thioredoxin disulfide + dUDP ⇌ UDP + Thioredoxin | cytoplasm | 1.17.4.1 | Unassigned | -
R02024: 2'-Deoxycytidine diphosphate:oxidized-thioredoxin 2'-oxidoreductase | CDP + Thioredoxin → H2O + Thioredoxin disulfide + dCDP | cytoplasm | 1.17.4.1 | Unassigned | -